Candidate Homo sapiens genes, from OCR of the figure and alias matching: SMARCD3, POMC, AKT2, AKT1, RPTOR, DEPTOR, AKT3, MTOR

Caption: DEPTOR [Dishevelled, Egl-10, and Pleckstrin (DEP) domain-containing mTOR-interacting protein] in metabolism. In adipose tissue, overexpression of DEPTOR promotes adipogenesis by partially reducing mechanistic target of rapamycin complex 1 (mTORC1) activity. Mechanistically, this relieves the negative feedback loop toward growth factors signaling and increases the pro-adipogenic functions of protein kinase B (AKT). As such, DEPTOR ensures an optimal balance between AKT and mTORC1 signaling in adipocytes. This balance is critical for the activation of the master regulator of adipogenesis, peroxisome proliferator-activated receptor γ (PPAR-γ). In skeletal muscle, Baf60c [also known as SMARCD3 (SWI/SNF-related, matrix-associated, actin-dependent regulator of chromatin, subfamily D, member 3)] stimulates a metabolic switch from oxidation to glycolysis by promoting DEPTOR expression and AKT activation. Forcing this pathway improves insulin sensitivity and promotes glucose uptake and glycolysis. In the liver, DEPTOR is key for an appropriate feeding-to-fasting transition. Fasting increases DEPTOR expression in order to potentiate the inhibition of mTORC1 during a state of low energy. This prevents the activation of oxidative metabolism. The deletion of DEPTOR in hepatocytes reduces blood glucose and increases liver oxidative metabolism by preventing an optimal inhibition of mTORC1 during fasting. In the mediobasal hypothalamus, overexpression of DEPTOR reduces the ability of mTORC1 to reduce insulin signaling, resulting in higher insulin sensitivity, through an AKT-FoxO1 (Forkhead box protein O1)-dependent mechanism. As such, hypothalamic DEPTOR regulates energy balance, and forcing its expression prevents the development of obesity. Although the identity of the neurons mediating the effects of DEPTOR on metabolism is still unknown, overexpressing DEPTOR in pro-opiomelanocortin (POMC) neurons affects liver lipid and glucose metabolism. TCA, tricarboxylic acid cycle.
Paper: DEPTOR at the Nexus of Cancer, Metabolism, and Immunity. Alexandre Caron, et al. Physiol Rev. 2018 Jul 1;98(3):1765-1803. PMC6335100, F15
Pathway figure: DEPTOR [Dishevelled, Egl-10, and Pleckstrin (DEP) domain-containing mTOR-interacting protein] in metabolism
